Reaction: Alcohol + 3'-Phosphoadenylyl sulfate <-> Adenosine 3',5'-bisphosphate + Alkyl sulfate (SABIO-RK)
Pathways: Sulfur metabolism
KEGG Reaction: R00629